Zinc Sulfate
Carassius carassius, Comparative Toxicogenomics Database, MeSH D019287

Effects on cell and tissue processes:
- [lead acetate co-treated with Zinc Sulfate co-treated with benzo(k)fluoranthene] results in increased lipid oxidation, in Liver (PMID 24500392)
- [lead acetate co-treated with Zinc Sulfate] results in increased lipid oxidation, in Liver (PMID 24500392)
- Zinc Sulfate results in increased lipid oxidation, in Liver (PMID 24500392)
- [lead acetate co-treated with Zinc Sulfate co-treated with benzo(k)fluoranthene] results in increased positive regulation of superoxide dismutase activity, in Liver (PMID 24500392)
- [lead acetate co-treated with Zinc Sulfate] results in increased positive regulation of superoxide dismutase activity, in Liver (PMID 24500392)
- Zinc Sulfate results in increased positive regulation of superoxide dismutase activity, in Liver (PMID 24500392)
